# Carbamoyl-phosphate synthase small chain (carA, b0032, UniProt P0A6F1); also called Carbamoyl-phosphate synthetase glutamine chain

Organism: Escherichia coli K-12 MG1655
EC: 6.3.5.5
General function: Involved in glutamine catabolic process
Specific function: 2 ATP + L-glutamine + HCO(3)(-) + H(2)O = 2 ADP + phosphate + L-glutamate + carbamoyl phosphate

## Reactions
Hydrogen carbonate + Water + L-Glutamine + 2 Adenosine triphosphate => 2 Adenosine diphosphate + Phosphate + L-Glutamic acid + 2 Hydrogen ion + Carbamoylphosphate + 2 ADP + L-Glutamate

## Metabolites
Adenosine triphosphate; ADP; Carbamoylphosphate; Carbonic acid; Hydrogen carbonate; Hydrogen ion; Inorganic phosphate; L-Glutamate; L-Glutamine; Phosphate; Water

## Gene Ontology
Function: carbamoyl-phosphate synthase activity; catalytic activity; ligase activity; ligase activity, forming carbon-nitrogen bonds
Process: biosynthetic process; cellular amino acid and derivative metabolic process; cellular amino acid metabolic process; cellular metabolic process; glutamine family amino acid metabolic process; glutamine metabolic process; metabolic process; nitrogen compound metabolic process

## References
PMID 9278503, PMID 6377309, PMID 16738553, PMID 9298646, PMID 6308632, PMID 6330744, PMID 9174345, PMID 10587438, PMID 9636022, PMID 10089390, PMID 10428826, PMID 10029528, PMID 1334233, PMID 1630901